Candidate Homo sapiens genes, from OCR of the figure and alias matching: SI, CYC1, SDHA, SDHC, COX6B1, UQCRH, SDHB
Candidate Mus musculus genes, from OCR of the figure and alias matching: Cyc1, Sdha, Sdhc, Cox6b1, Uqcrh, Sdhb

Caption: The 98 proteins that showed significant changes in oxidation levels with HFHS diet were subjected to IPA. Tricarboxylic acid cycle II eukaryotic (P=2.11E-13) and mitochondrial dysfunction (P=3.06E-11) ranked as the top 2 canonical pathways. A lined pattern indicates a ≥1.5-fold increase in reversible oxidation by HFHS diet at the highest fold-change cysteine in a particular protein. A checkered pattern indicates a decrease in reversible oxidation by ≥1.5-fold by HFHS diet. Proteins with open symbols (no fill) were detected, but did not significantly change due to HFHS diet. A) Differentially oxidized proteins in the TCA cycle. B) Oxidative changes in the ETC, extracted from the IPA mitochondrial dysfunction pathway. All proteins presented in complex 1 are Nduf components. Solid arrowhead indicates reaction; diamond head indicates enzyme catalysis. Atp5h, ATP synthase subunit d, mitochondrial; Cox6b1, cytochrome c oxidase subunit 6B1; Cyc1, cytochrome c1, heme protein, mitochondrial; NDUF, NADH dehydrogenase (ubiquinone); Sdha-c, succinate dehydrogenase; Uqcrc/h, ubiquinol cytochrome c reductase core/hinge.
Paper: Does reversible cysteine oxidation link the Western diet to cardiac dysfunction?. Jessica B. Behring, et al. FASEB J. 2014 May;28(5):1975-1987. PMC4046179, F5
Pathway figure: 98 proteins that showed significant changes in oxidation levels with HFHS diet were subjected to IPA
